One subsystem of iECW_1372, a genome-scale metabolic model of Escherichia coli W: 15 reactions and 10 genes.

reaction | equation | compartment | EC | gene rule | PMID
Murein polymerizing transglycosylase | 2 Undecaprenyl-diphospho-N-acetylmuramoyl-(N-acetylglucosamine)-L-ala-D-glu-meso-2,6-diaminopimeloyl-D-ala-D-ala [cytosol] → 2 H+ [cytosol] + Two linked disacharide pentapeptide murein units (uncrosslinked, middle of chain) [periplasm] + 2 Undecaprenyl diphosphate [cytosol] | several | - | (mrcA and murJ) or (mrcB and murJ) or (murJ and pbpC) | -
Murein crosslinking transpeptidase 1A:(A2pm->D-ala) (periplasm) | Two linked disacharide pentapeptide murein units (uncrosslinked, middle of chain) → D-Alanine + Two disacharide linked murein units, pentapeptide crosslinked tetrapeptide (A2pm->D-ala) (middle of chain) | periplasm | - | ftsI or mrdA or mrcB or mrcA | -
Murein D,D-carboxypeptidase (murein5px4p) (periplasm) | H2O + Two disacharide linked murein units, pentapeptide crosslinked tetrapeptide (A2pm->D-ala) (middle of chain) → D-Alanine + Two disacharide linked murein units, tetrapeptide corsslinked tetrapeptide (A2pm->D-ala) (middle of chain) | periplasm | 3.4.16.4 | dacA or dacB or dacC or dacD | -
Murein L,D-carboxypeptidase (murein5px4p) (periplasm) | H2O + Two disacharide linked murein units, pentapeptide crosslinked tetrapeptide (A2pm->D-ala) (middle of chain) → D-Alanyl-D-alanine + Two disacharide linked murein units, tripeptide crosslinked tetrapeptide (A2pm->D-ala) (middle of chain) | periplasm | 3.4.17.13 | - | -
Murein crosslinking transpeptidase 1B:(A2pm->A2pm) (periplasm) | Two linked disacharide pentapeptide murein units (uncrosslinked, middle of chain) → D-Alanyl-D-alanine + Two disacharide linked murein units, pentapeptide corsslinked tripeptide (A2pm->A2pm) (middle of chain) | periplasm | - | mrcB or mrcA | -
Murein L,D-carboxypeptidase (murein5px3p) (periplasm) | H2O + Two disacharide linked murein units, pentapeptide corsslinked tripeptide (A2pm->A2pm) (middle of chain) → D-Alanyl-D-alanine + Two disacharide linked murein units, tripeptide crosslinked tripeptide (A2pm->A2pm) (middle of chain) | periplasm | 3.4.17.13 | - | -
Murein D,D-carboxypeptidase (murein5p5p) (periplasm) | H2O + Two linked disacharide pentapeptide murein units (uncrosslinked, middle of chain) → D-Alanine + Two linked disacharide pentapeptide and tetrapeptide murein units (uncrosslinked, middle of chain) | periplasm | 3.4.16.4 | dacA or dacB or dacC or dacD | -
Murein D,D-carboxypeptidase (murein5p4p) (periplasm) | H2O + Two linked disacharide pentapeptide and tetrapeptide murein units (uncrosslinked, middle of chain) → D-Alanine + Two linked disacharide tetrapeptide murein units (uncrosslinked, middle of chain) | periplasm | 3.4.16.4 | dacA or dacB or dacC or dacD | -
Murein L,D-carboxypeptidase (murein4p4p) (periplasm) | H2O + Two linked disacharide tetrapeptide murein units (uncrosslinked, middle of chain) → D-Alanine + Two linked disacharide tetrapeptide and tripeptide murein units (uncrosslinked, middle of chain) | periplasm | 3.4.17.13 | - | -
Murein L,D-carboxypeptidase (murein4p3p) (periplasm) | H2O + Two linked disacharide tetrapeptide and tripeptide murein units (uncrosslinked, middle of chain) → D-Alanine + Two linked disacharide tripeptide murein units (uncrosslinked, middle of chain) | periplasm | 3.4.17.13 | - | -
Murein L,D-carboxypeptidase (murein5p5p) (periplasm) | H2O + Two linked disacharide pentapeptide murein units (uncrosslinked, middle of chain) → D-Alanyl-D-alanine + Two linked disacharide pentapeptide and tripeptide murein units (uncrosslinked, middle of chain) | periplasm | 3.4.17.13 | - | -
Murein D,D-carboxypeptidase (murein5p3p) (periplasm) | H2O + Two linked disacharide pentapeptide and tripeptide murein units (uncrosslinked, middle of chain) → D-Alanine + Two linked disacharide tetrapeptide and tripeptide murein units (uncrosslinked, middle of chain) | periplasm | 3.4.16.4 | dacA or dacB or dacC or dacD | -
Murein polymerizing transglycosylase 2 (three linked units) | Two linked disacharide pentapeptide murein units (uncrosslinked, middle of chain) [periplasm] + Undecaprenyl-diphospho-N-acetylmuramoyl-(N-acetylglucosamine)-L-ala-D-glu-meso-2,6-diaminopimeloyl-D-ala-D-ala [cytosol] → H+ [cytosol] + Three linked disacharide pentapeptide murein units (uncrosslinked, middle of chain) [periplasm] + Undecaprenyl diphosphate [cytosol] | several | - | (mrcA and murJ) or (mrcB and murJ) or (murJ and pbpC) | -
Murein crosslinking transpeptidase 1A:(A2pm->D-ala) (periplasm) | Three linked disacharide pentapeptide murein units (uncrosslinked, middle of chain) → 2 D-Alanine + Three disacharide linked murein units (pentapeptide crosslinked tetrapeptide (A2pm->D-ala) tetrapeptide corsslinked tetrapeptide (A2pm->D-ala)) (middle of chain) | periplasm | - | ftsI or mrdA or mrcA or mrcB | -
Murein D,D-carboxypeptidase (murein5px4px4p) (periplasm) | H2O + Three disacharide linked murein units (pentapeptide crosslinked tetrapeptide (A2pm->D-ala) tetrapeptide corsslinked tetrapeptide (A2pm->D-ala)) (middle of chain) → D-Alanine + Three disacharide linked murein units (tetrapeptide crosslinked tetrapeptide (A2pm->D-ala) & tetrapeptide corsslinked tetrapeptide (A2pm->D-ala)) (middle of chain) | periplasm | 3.4.16.4 | dacA or dacB or dacC or dacD | -

Subsystem: Murein Biosynthesis